EC 1.14.14.37, 4-hydroxyphenylacetaldehyde oxime monooxygenase (SABIO-RK enzyme)
Other names: (Z)-4-hydroxyphenylacetaldehyde oxime,NADPH:oxygen oxidoreductase; 4-hydroxybenzeneacetaldehyde oxime monooxygenase; cytochrome P450II-dependent monooxygenase; NADPH-cytochrome P450 reductase (CYP71E1); CYP71E1; 4-hydroxyphenylacetaldehyde oxime,NADPH:oxygen oxidoreductase
Class: Oxidoreductases > Acting on paired donors with incorporation of molecular oxygen > With reduced flavin or flavoprotein as one donor, and incorporation of one atom of oxygen

Reactions measured:
- H+ + NADPH + O2 + 4-Hydroxyphenylacetaldoxime <-> 2 H2O + NADP+ + 4-Hydroxymandelonitrile
- NADH + H+ + O2 + 4-Hydroxyphenylacetaldoxime <-> NAD+ + 2 H2O + 4-Hydroxymandelonitrile